MNXR166794: reaction in the MetaNetX namespace

Reaction: a 1-acyl-sn-glycero-3-phosphocholine + a 1,2-diacyl-sn-glycerol = a 1,2-diacyl-sn-glycero-3-phosphocholine + a 2-acylglycerol
Not balanced or not checked.

The same reaction in each source database:
- Rhea 32851: a 2-acylglycerol + a 1,2-diacyl-sn-glycero-3-phosphocholine = a 1-acyl-sn-glycero-3-phosphocholine + a 1,2-diacyl-sn-glycerol
